EC 3.1.3.17: [phosphorylase] phosphatase

Class: Hydrolases (EC 3.-.-.-) > Acting on ester bonds (EC 3.1.-.-) > Phosphoric monoester hydrolases (EC 3.1.3.-)
Reaction catalysed:
- [phosphorylase a] + 4 H2O = 2 [phosphorylase b] + 4 phosphate
